Relations of Homo sapiens OR51Q1 in Comparative Toxicogenomics Database, through Pathway Commons
This database curates links between chemicals and genes. Its gene-to-gene pairs are inferred by rule, often only because both genes are linked to the same chemical, so the cited papers may not show a direct effect.

OR51Q1 is affected by (+)-catechin [PMID 24763279]; CGP 52608 [PMID 28238834]; Resveratrol [PMID 23557933]; benzo[a]pyrene [PMID 27901495]; perfluorohexanesulfonic acid [PMID 25812627]; perfluorononanoic acid [PMID 25812627].
OR51Q1 is in a complex with RORA.